From Diabetes Care to Heart Failure Management: A Potential Therapeutic Approach Combining SGLT2 Inhibitors and Plant Extracts
From Diabetes Care to Heart Failure Management: A Potential Therapeutic Approach Combining SGLT2 Inhibitors and Plant Extracts. Micaela Gliozzi, et al. Nutrients. 2022 Sep;14(18):3737. PMC9504067, F1

Metabolic alterations in diabetic patients. At the molecular level, insulin resistance causes an increase in both plasma glucose and serum insulin levels, which lead to a reduction in glucose transporter type 4 (GLUT4), and a decrease in glucose uptake. These events lead to a reduction in the glycolysis pathway and glucose oxidation caused by the downregulation of the pyruvate dehydrogenase complex (PDH). The hyperglycaemia is associated with the concomitant increase in hematic fatty acid concentration and the consequent upregulation of fatty acids uptake and oxidation due to the decreased levels of malonyl CoA and the consequent activation of carnitine palmitoyltransferase 1 (CPT1). CD36—cluster of differentiation 36; ACC—Acetyl-CoA carboxylase; MCD—Malonyl-CoA decarboxylase; CTP1—carnitine palmitoyltransferase 1; CTP2—carnitine palmitoyltransferase 2; MCP—mitochondrial pyruvate carrier; CT—carnitine translocase; PDH—pyruvate dehydrogenase complex; GLUT4—glucose transporter type 4.
